Organism: Homo sapiens

Regulation collected from pathway and interaction resources:
Signalling regulators without a cited paper, each activates [this gene product]: NFIA, NFIB, NFIC, NFIX, SSB [Wang]
FOXP3 (Forkhead box protein P3) regulates transcription of [this gene product] [HTRIdb; PMID 20554955]
Transcription factors without a cited paper, each regulates transcription of [this gene product]: E2F1 [PAZAR, RegNetwork, TRED, DoRothEA confidence A]
Binding partners, no direction known: PFDN2 [HINT, IntAct; PMID 33961781, 25036637]; POLR2E [HINT, Wang; PMID 33335104, 33558764, 33558766, 33674783, 33961781, 34675218, 35271311, 37165065]; POLR2F [HINT, Wang; PMID 26496610, 33335104, 33558764, 33558766, 33674783, 33961781, 34675218, 35271311, 37165065]; POLR2H [HINT, Wang; PMID 33335104, 33558764, 33558766, 33674783, 34675218, 35271311, 37165065]; POLR2L [HINT, Wang; PMID 33961781, 35271311]; POLR3B [HINT, Wang; PMID 33335104, 33558764, 33558766, 33674783, 34675218, 35271311, 37165065]; POLR3D [HINT, Wang; PMID 33558764, 33961781, 35271311]; POLR3E [HINT, HPRD, Wang; PMID 26496610, 33961781, 35271311, 12391170]; POLR3F [HINT, Wang; PMID 33558764, 33558766, 33674783, 34675218, 35271311, 37165065]; POLR3G [HINT, InnateDB; PMID 33558764, 33558766, 33674783, 34675218, 35271311, 37165065, 19631370]; POLR3H [HINT, Wang; PMID 33335104, 33558764, 33558766, 33674783, 33961781, 34675218, 35271311, 37165065]; PTGES3 [HINT, IntAct; PMID 33961781, 35271311, 25036637]; RPAP3 [HINT, Lit-BM-17; PMID 33961781, 17643375, 25036637]

Intercellular roles and location: intracellular

Target: POLR3A
Identifier: O14802
Protein name: DNA-directed RNA polymerase III subunit RPC1